Data on one enzyme class from the literature (BRENDA) (part 3 of 10)
Reaction: hyaluronic acid hexasaccharide + H2O = hyaluronic acid disaccharide + hyaluronic acid tetrasaccharide

Substrates and products (continued):
- hyaluronan + H2O -> ? (hyaluronan fragments are used with a molar mass ranging from 800 g/mol to 250000 g/mol and native hyaluronan to study the influence of the chain length of hyaluronan on the kinetics of its HAase-catalyzed hydrolysis. The initial hydrolysis rate strongly varies with hyaluronan chain length. The ability of HA chains to form an efficient enzyme-substrate complex is maximum for hyaluronan molar masses ranging from 3000 to 20000 g/mol. Shorter hyaluronan chains are too short to form a stable complex and longer hyaluronan chains encounter difficulties in forming a complex, due to steric hindrance. As the chain length decreases the HAase increasingly catalyses transglycosylation rather than hydrolysis. Two hyaluronan chain populations, corresponding to hyaluronan chain molar masses lower and higher than approximately 20000 g/mol are identified and related to the bi-exponential character); Bos taurus [Deschrevel 2008b]
- hyaluronan + H2O -> ? (product: catalyzes the endolytic hydrolysis of beta-1,4 glycosidic linkages in hyaluronan. Products are saturated hyaluronan-disaccharides); Talaromyces purpureogenus [Bakke 2011]
- hyaluronan + H2O -> ? (wild-type isozyme HYAL1 sequence, amino acid residues 301-330, is critical for hyaluronidase activity); Homo sapiens [Lokeshwar 2002]
- hyaluronan + H2O -> hexasaccharides + tetrasaccharides (absolutely specific for; product: main products, with N-acetyl-beta-D-glucosamine at the reducing end, cleavage of beta-1,4-glycosidic linkage, not beta-1,3-glycosidic linkage); Agkistrodon contortrix contortrix [Kudo 2001]
- hyaluronan + H2O -> hyaluronan oligomers; Homo sapiens, Palamneus gravimanus [Stern 2006, Morey 2006]
- hyaluronan + H2O -> hyaluronan oligomers (human substrate); Synanceia horrida [Ng 2005]
- hyaluronan + H2O -> hyaluronan oligomers (isozyme NNH2 shows endoglycosidase activity, absolute specific for in vitro, substrate from human skin); Naja naja [Girish 2005a]
- hyaluronan + H2O -> hyaluronan oligomers (the enzyme shows low activity, degradation); jaagsiekte sheep retrovirus [Vigdorovich 2005]
- hyaluronan + H2O -> N-acetylglucosamine + D-glucuronate + ? (complete degradation, absolutely specific for); Mus musculus [Maingonnat 2003]
- hyaluronan + H2O -> oligosaccharides (specific cleavage of beta-1,4-glucosidic linkages); Bos taurus [Nakatani 2002]
- hyaluronan + H2O -> tetraoligosaccharides + hexaoligosaccharides (product: after complete digestion); Homo sapiens [Toida 1999]
- hyaluronan + H2O -> tetrasaccharides units of hyaluronan (absolutely specific for, cleavage of beta-1,4-glycosidic linkages, of human skin, extracellular matrix); Naja naja [Girish 2004]
- hyaluronan + H2O <=> tetraoligosaccharides + hexaoligosaccharides; Bos taurus [Weissmann 1955]
- hyaluronan decasaccharide + H2O -> hyaluronan tetrasaccharide + hyaluronan hexasaccharide + hyaluronan octasaccharide + (product: 31.5% hyaluronan tetrasaccharide, 48.3% hyaluronan hexasaccharide, 14.7% hyaluronan octasaccharide, 5.5% hyaluronan decasaccharide); Bos taurus [Kakizaki 2010]
- hyaluronan octasaccharide + H2O -> hyaluronan tetrasaccharide + hyaluronan hexasaccharide (product: 46.8% hyaluronan tetrasaccharide, 32.7% hyaluronan hexasaccharide, 20.5% hyaluronan octasaccharide. Enzyme generates a disaccharide intermediate from hyaluronan oligosaccharide, the majority of which is transferred to the nonreducing ends of other oligosaccharides, only traces being released as free disaccharide. When hyaluronan octasaccharide, with an unsaturated glucuronic acid at the nonreducing end, is used as a substrate, only a tetrasaccharide product is detected by HPLC. MS shows that the product is a mixture of equal amounts of two tetrasaccharides, one with and the other without the unsaturated glucuronic acid. This suggests that, in the case of substrates with a double bond at the nonreducing end, a tetrasaccharide is cleaved off instead of a disaccharide); Bos taurus [Kakizaki 2010]
- hyaluronan oligosaccharides + H2O -> N-acetyl-beta-D-glucosamine + D-glucuronate (specific cleavage of beta-1,4-glucosidic linkages); Bos taurus [Nakatani 2002]
- hyaluronate + H2O -> N-acetyl-beta-D-glucosamine + D-glucuronate + ?; Bos taurus [Maksimenko 2001]
- hyaluronate + H2O -> N-acetyl-beta-D-glucosamine + D-glucuronate + ? (from umbilical cord); Homo sapiens, Bos taurus [Comtesse 2001, Maksimenko 2003]
- hyaluronate + H2O -> oligosaccharides (from human umbilical cord; product: establishing of a rapid, sensitive PAGE method for analysis of hyaluronan oligosaccharides); Bos taurus [Ikegami-Kawai 2002]
- hyaluronic acid + H2O -> ?; Homo sapiens, Bos taurus, Ovis aries, Mus musculus, Sus scrofa, Loxosceles intermedia, Caenorhabditis elegans, Caenorhabditis elegans N2, Echis carinatus, Apis mellifera, Tityus serrulatus, Bungarus caeruleus [Lokeshwar 2006, Kobayashi 2006, Hofinger 2007, Hemming 2008, Hosoe 2007, Asteriou 2006, Deschrevel 2008a, Cibulkova 2007, da Silveira 2007, Kaneiwa 2008, Kaessler 2008, Jung 2010, Sunitha 2013, Ferrer 2013, Horta 2014, Jin 2014, Bhavya 2016]
- hyaluronic acid + H2O -> ? (degradation in human skin, human muscle, chick embryo); Bothrops asper, Protobothrops flavoviridis, Crotalus atrox, Daboia russelii, Protobothrops mucrosquamatus, Gloydius blomhoffii, Naja naja, Echis carinatus, Naja melanoleuca, Naja kaouthia, Naja sputatrix, Vipera elegans, Echis pyramidum leakeyi, Echis carinatus sochureki, Protobothrops elegans [Girish 2002]
- hyaluronic acid + H2O -> ? (from rooster comb); Bos taurus, Apis mellifera [Salmen 2005]
- hyaluronic acid + H2O -> ? (the Asn-X-Ser/Thr sequence is essential for this activity); Bos taurus [Park 2018]
- hyaluronic acid + H2O -> hyaluronic acid oligomers; Homo sapiens, Nephrops norvegicus, Mus musculus, Chrysaora quinquecirrha, Bos taurus, Synanceia horrida, Streptococcus dysgalactiae, Chersonesometrus fulvipes [Toida 1999, Krishnapillai 1999, Maingonnat 1998, Schwartz 1996, Thaler 1995, Long-Rowe 1994, Takagaki 1994, Afify 1993, Poh 1992, Sting 1990, Ramanaiah 1990, Weissmann 1955]
- hyaluronic acid + H2O -> hyaluronic acid tetrasaccharides + ? (complete hydrolysis); Bos taurus [Weissmann 1955, Meyer 1952]
- hyaluronic acid + H2O -> N-acetyl-beta-D-glucosamine + D-glucuronate + ?; Bos taurus [Ling 2003]
- hyaluronic acid from Streptococcus pyogenes (35 kDa) + H2O -> ?; Caenorhabditis elegans, Caenorhabditis elegans N2 [Kaneiwa 2008]
- hyaluronic acid hexasaccharide + H2O <=> ? (not only lower oligosaccharides, but also higher oligosaccharides are produced, transglycosylation activity, multiple disaccharide units are rapidly transferred from one substrate molecule to another); Bos taurus [Weissmann 1955]
- hyaluronic acid hexasaccharide + H2O <=> hyaluronic acid octasaccharide + hyaluronic acid disaccharide + hyaluronic acid tetrasaccharide (hydrolysis in disaccharide units, transglycosylation activity, smallest substrate); Bos taurus [Takagaki 1994]
- hyaluronic acid octasaccharosyl-pyridylaminoside + H2O -> hexasaccharosyl-pyridylaminoside + hyaluronic acid disaccharide (smallest substrate, hydrolysis of even-numbered oligosaccharides with glucuronic acid at the non-reducing terminal by successive removal of disaccharide units from the non-reducing terminal); Bos taurus [Takagaki 1994]
- hyaluronic acid-rich cumulus matrix + H2O -> ?; Macaca sp. [Li 2002]
- sodium hyaluronate + H2O -> ? (100% activity); Bos grunniens [Li 2014]

Metals and ions:
- not activated by Cl-; Hippasa partita [Nagaraju 2007]
- not affected by Cu2+, Zn2+, and Co2+; Bos grunniens [Li 2014]
- Ca2+; Streptococcus dysgalactiae [Sting 1990]
- Ca2+ (1.8fold increasing activity at 5 mM); Homo sapiens [Afify 1993]
- CaCl2 (more effective activation than with NaCl); Bos taurus [Meyer 1952]
- Co2+; Streptococcus dysgalactiae [Sting 1990]
- Co2+ (18% enhanced activity at 0.8 mM); Nephrops norvegicus [Krishnapillai 1999]
- diphosphate (30% activation); Bos taurus [Meyer 1952]
- K+; Streptococcus dysgalactiae, Hippasa partita [Sting 1990, Nagaraju 2007]
- K+ (0.2 M, activates to about 105% of control); Bothrops atrox [Vivas-Ruiz 2019]
- Li+; Streptococcus dysgalactiae [Sting 1990]
- Mg2+; Streptococcus dysgalactiae [Sting 1990]
- Mg2+ (1.8fold increasing activity at 5 mM); Homo sapiens [Afify 1993]
- MgCl2 (more effective activation than with NaCl); Bos taurus [Meyer 1952]
- Mn2+; Streptococcus dysgalactiae [Sting 1990]
- Na+; Hippasa partita [Nagaraju 2007]
- Na+ (0.2 M, activates to about 120% of control); Bothrops atrox [Vivas-Ruiz 2019]
- NaCl; Bos taurus, Homo sapiens, Oryctolagus cuniculus, Bothrops asper, Protobothrops flavoviridis, Crotalus atrox, Daboia russelii, Protobothrops mucrosquamatus, Gloydius blomhoffii, Naja naja, Echis carinatus, Naja melanoleuca, Naja kaouthia, Naja sputatrix, Vipera elegans, Echis pyramidum leakeyi, Echis carinatus sochureki, Protobothrops elegans [Ikegami-Kawai 2002, Takahashi 2003, Ling 2003, Okorukwu 2003, Girish 2002]
- NaCl (maximum activity in the presence of 0.15 M NaCl); Bos grunniens [Li 2014]
- NaCl (maximum activity in the presence of 0.2 M NaCl); Crotalus durissus terrificus [Bordon 2012]
- NO3- (18% enhanced activity at 0.8 mM); Nephrops norvegicus [Krishnapillai 1999]

Activators (+):
- activity is optimal at physiological salt concentrations; Xenopus laevis [Reitinger 2001]
- addition of MgCl2, CaCl2, and EDTA shows no significant effect; Talaromyces purpureogenus [Bakke 2011]
- the effect of modified di- and trisaccharides on hyaluronidase activity is assessed by capillary electrophoresis-based enzymatic assay. Hyaluronidase is mostly inhibited in a concentration-dependent fashion by a deoxy modification and activated by a methoxy modification. Trisaccharides are more effective on hyaluronidase activity than disaccharides. Position 4 is more favorable for hyaluronidase activity than position 6 and the activity in position 2 is negligible; Bos taurus [Fayad 2019]
- bovine serum albumin; Homo sapiens [Afify 1993]
- bovine serum albumin (activation up to 0.2 g/l); Homo sapiens [Maingonnat 1998]
- bovine serum albumin (at pH 3.0 to 5.3, at low bovine serum albumin concentrations, HAase activity increases as bovine serum albumin concentration increases, and at high bovine serum albumin concentrations, HAase activity decreases as bovine serum albumin concentration increases); Bos taurus [Lenormand 2010]
- bovine serum albumin (enhanced activity of 22% at 0.26 mg/ml); Nephrops norvegicus [Krishnapillai 1999]
- bovine serum albumine; Bos taurus [Kaessler 2008]
- Ca2+ (enhances the activity of the enzyme); Bungarus caeruleus [Bhavya 2016]
- compound 48/80; Bos taurus [Myose 2012]
- Cu2+ (enhances the activity of the enzyme); Bungarus caeruleus [Bhavya 2016]
- cysteine (60% activation); Bos taurus [Meyer 1952]
- EDTA (up to 24% enhanced activity); Nephrops norvegicus [Krishnapillai 1999]
- Fe2+ (enhances the activity of the enzyme); Bungarus caeruleus [Bhavya 2016]
- Hg2+ (enhances the activity of the enzyme); Bungarus caeruleus [Bhavya 2016]
- interleukin 1-beta (acts synergistically with TNF-alpha to increase gene expression and activity); Homo sapiens [Monzon 2008]
- lysozyme (lysozyme can enhance HAase activity over a wide pH range from 3 to 9. Lysozyme can compete with HAase to form complexes with yaluronan, HAase is catalytically active over this whole pH domain when LYS limits its complexation with HA, and either the pI of bovine testicular HAase is high or positive patches on the surface of HAase allow the formation of electrostatic HA-HAase complexes at high pH values); Bos taurus [Lenormand 2010]
- N-(4,6-dimethylpyridin-2-yl)-(1-ethylindole-3-yl)acetamide (acts as an inhibitor at pH 7 and at pH 3.5 activity is increased to 134%); Bos taurus [Kaessler 2008]
- N-(4,6-dimethylpyridin-2-yl)-[5-bromo-1-(4-methyl)indole-3-yl]carboxamide (acts as an inhibitor at pH 7 and at pH 3.5 activity is increased to 117%); Bos taurus [Kaessler 2008]
- N-(pyridin-4yl)-[5-bromo-1-(4-fluorobenzyl)indole-3-yl]carboxamide (acts as an inhibitor at pH 7 and at pH 3.5 activity is increased to 120%); Bos taurus [Kaessler 2008]
- NaCl; Homo sapiens [Meyer 1952]
- NaCl (0.1-0.4 M NaCl increases the enzyme's activity by 20-30%); Talaromyces purpureogenus [Bakke 2011]
- NaCl (0.12 M required for optimum activity); Nephrops norvegicus [Krishnapillai 1999]
- NaCl (activates at 0.15 M); Palamneus gravimanus [Morey 2006]
- NaCl (maximum activity at 0.15 M); Synanceia verrucosa [Madokoro 2011]
- NaCl (optimal activity in the presence of 300 mM NaCl); Hippasa partita [Nagaraju 2007]
- NaCl (optimum activity between 0.05-0.1 M); Homo sapiens [Afify 1993]
- NaCl (prevents inhibition by impurities present in the substrate); Bos taurus [Meyer 1952]
- Pb2+ (enhances the activity of the enzyme); Bungarus caeruleus [Bhavya 2016]
- TNF-alpha (acts synergistically with interleukin 1-beta to increase gene expression and activity); Homo sapiens [Monzon 2008]
- Zn2+ (enhances the activity of the enzyme); Bungarus caeruleus [Bhavya 2016]

Inhibitors (-):
- aminomethyl indole derivatives with phenyl substitution at position 5 have higher activity. More lipophilic compounds have better inhibition against the hyaluronidase enzyme; Bos taurus [Olgen 2010]
- ascorbic acid is a poor inhibitor, the plant-derived inhibitors inhibit isozyme NNH1, reduce the local tissue damage, and retard the easy diffusion of systemic toxins and increase survival time, inhibitory potencies, overview; Naja naja [Girish 2005b]
- at pH 4 bovine serum albumin (BSA) is able to compete with HAase to form electrostatic complexes with hyaluronan, liberating HAase which recovers its catalytic activity, the BSA concentration necessary to prevent the HAase binding is 25times higher at pH 5.25 than at pH 4.0; Bos taurus [Lenormand 2009]
- blocking of CD44-receptors inhibits the enzyme-induced tubular structure formation of endothelial cells; Mus musculus [Rahmanian 2002]
- enzyme stably covalently linked to activated glycosaminoglycans, such as heparin, dextran and dermatan sulfate, is reduced in its activity and the inhibitory effect of free heparin is increased, while chondroitin sulfate stabilizes the enzyme against heparin inhibition, effect of glycosaminoglycan fragments with different residues, at different pH values, overview; Bos taurus [Maksimenko 2003]
- inhibition curves, overview; Bos taurus [Salmen 2005]
- inhibition data for human and bovine enzyme differ, bovine enzyme is not applicable as an alternative to human PH-20; Bos taurus [Kaessler 2011]
- iridoids from leaves and stem of malaysian medical plants Rothmannia macrophylla and Saprosma scortechinii are poor inhibitors, e.g. sapromoside A, D, E, G, asperulosidic acid, paederosidic acid, 6-epi-paederosidic acid, methylpaederosidate, 6alpha-hydroxygeniposide, asperuloside, paederoside, macrophylloside, and gardenogenin A and B, overview; Bos taurus [Ling 2003]
- no inhibition by saccharic acid, poor inhibitors are alpha-D-glucoheptonic-gamma-lactone, D-saccharic-1,4-lactone, L-gulonic-gamma-lactone, D-ribonic-gamma-lactone, and D-gluconic-gamma-lactone; Bos taurus [Okorukwu 2003]
- not affected by ascorbic acid, phenylmethylsulfonyl fluoride, dithiothreitol, glutathione (reduced), or L-cysteine; Bos grunniens [Li 2014]
- not inhibited by gallic acid, methyl gallate, ethyl gallate, propyl gallate, butyl galate, dodecyl gallate, octyl 3-hydroxybenzoate, and octyl 4-hydroxybenzoate; Bos taurus [Barla 2009]
- the effect of modified di- and trisaccharides on hyaluronidase activity is assessed by capillary electrophoresis-based enzymatic assay. Hyaluronidase is mostly inhibited in a concentration-dependent fashion by a deoxy modification and activated by a methoxy modification. Trisaccharides are more effective on hyaluronidase activity than disaccharides. Position 4 is more favorable for hyaluronidase activity than position 6 and the activity in position 2 is negligible; Bos taurus [Fayad 2019]
- the ethanol extract of of the stem bark of Butea monosperma dose-dependently inhibits enzyme with IC50 of 0.012 mg/ml; Ovis aries [Tarannum 2012]
- the ethanol extract of of the stem bark of Butea monosperma dose-dependently inhibits enzyme with IC50 of 0.0494 mg/ml; Mus musculus [Tarannum 2012]
- the ethanol extract of of the stem bark of Butea monosperma dose-dependently inhibits enzyme with IC50 of 0.1254 mg/ml; Daboia russelii [Tarannum 2012]
- the residual activities normalized to 100% at 0 concentrations of Terminalia chebula extract are reduced to 84% at 0.1 mg/ml, 68% at 0.5 mg/ml, 57% at 1 mg/ml, 26% at 1.5 mg/ml, 20% at 3 mg/ml, and 7% at 30 mg/ml; Homo sapiens [Srivastav 2010]
- the residual activities normalized to 100% at 0 concentrations of Terminalia chebula extract are reduced to 88% at 0.1 mg/ml, 78% at 0.5 mg/ml, 58 at 1 mg/ml, 49% at 1.5 mg/ml, 29% at 3 mg/ml, and 15% at 30 mg/ml; Rattus norvegicus [Srivastav 2010]
- (2R,3S)-2-(3,4-dihydroxybenzyl)-2-hydroxy-3-[[(2E)-3-(3-hydroxy-4-methoxyphenyl)prop-2-enoyl]oxy]butanedioic acid; Bos taurus [Iwanaga 2010]
- (2R,3S)-2-(3,4-dihydroxybenzyl)-2-hydroxy-3-[[(2E)-3-(4-hydroxy-3-methoxyphenyl)prop-2-enoyl]oxy]butanedioic acid; Bos taurus [Iwanaga 2010]
- (2R,3S)-2-(3,4-dihydroxybenzyl)-2-hydroxy-3-[[(2E)-3-(4-hydroxyphenyl)prop-2-enoyl]oxy]butanedioic acid; Bos taurus [Iwanaga 2010]
- (2R,3S)-2-hydroxy-2-(4-hydroxybenzyl)-3-[[(2E)-3-(3-hydroxy-4-methoxyphenyl)prop-2-enoyl]oxy]butanedioic acid; Bos taurus [Iwanaga 2010]
- (2R,3S)-2-hydroxy-2-(4-hydroxybenzyl)-3-[[(2E)-3-(4-hydroxy-3-methoxyphenyl)prop-2-enoyl]oxy]butanedioic acid; Bos taurus [Iwanaga 2010]
- (2R,3S)-3-[[(2E)-3-(3,4-dihydroxyphenyl)prop-2-enoyl]oxy]-2-hydroxy-2-(4-hydroxybenzyl)butanedioic acid; Bos taurus [Iwanaga 2010]
- (2R,3S)-3-[[(2E)-3-(3,4-dimethoxyphenyl)prop-2-enoyl]oxy]-2-hydroxy-2-(4-hydroxybenzyl)butanedioic acid; Bos taurus [Iwanaga 2010]
- (2S)-2-(3,4-dimethoxy-5-oxo-2,5-dihydrofuran-2-yl)-2-hydroxyethyl hexadecaneperoxoate (inactive at concentrations less than 0.2 mM, at pH 5.0); Bos taurus [Spickenreither 2006]
- (2S)-2-[3,4-bis(benzyloxy)-5-oxo-2,5-dihydrofuran-2-yl]-2-hydroxyethyl hexadecaneperoxoate (inactive at concentrations less than 0.2 mM, at pH 5.0); Bos taurus [Spickenreither 2006]
- (3beta,16alpha,21beta,22alpha)-16,22-bis(acetyloxy)-21-cyclohexyl-28-hydroxy-23-oxoolean-12-en-3-yl beta-D-glucopyranosyl-(1->2)-[beta-D-xylopyranosyl-(1->2)-alpha-L-arabinopyranosyl-(1->3)]-beta-D-glucopyranosiduronic acid; Bos taurus [Myose 2012]
- (3beta,16alpha,21beta,22alpha)-16,22-bis(acetyloxy)-23,28-dihydroxy-21-[(3Z)-3-methyl-2-oxopent-3-en-1-yl]olean-12-en-3-yl beta-D-glucopyranosyl-(1->2)-[beta-D-xylopyranosyl-(1->2)-alpha-L-arabinopyranosyl-(1->3)]-beta-D-glucopyranosiduronic acid; Bos taurus [Myose 2012]
- (3beta,16alpha,21beta,22alpha)-16,22-bis(acetyloxy)-28-hydroxy-21-[(2Z)-2-methylbut-2-enoyl]-23-oxoolean-12-en-3-yl beta-D-glucopyranosyl-(1->2)-[beta-D-glucopyranosyl-(1->2)-alpha-L-arabinopyranosyl-(1->3)]-beta-D-glucopyranosiduronic acid; Bos taurus [Myose 2012]
- (3beta,16alpha,21beta,22alpha)-16,22-bis(acetyloxy)-28-hydroxy-21-[(2Z)-2-methylbut-2-enoyl]olean-12-en-3-yl beta-D-glucopyranosyl-(1->2)-[beta-D-xylopyranosyl-(1->2)-alpha-L-arabinopyranosyl-(1->3)]-beta-D-glucopyranosiduronic acid; Bos taurus [Myose 2012]
- (3beta,16alpha,21beta,22alpha)-16,22-bis(acetyloxy)-28-hydroxy-21-[(3Z)-3-methyl-2-oxopent-3-en-1-yl]-23-oxoolean-12-en-3-yl beta-D-glucopyranosyl-(1->2)-[beta-D-xylopyranosyl-(1->2)-alpha-L-arabinopyranosyl-(1->3)]-beta-D-glucopyranosiduronic acid; Bos taurus [Myose 2012]
- (3beta,16alpha,21beta,22alpha)-16,22-bis(acetyloxy)-28-hydroxy-21-[(3Z)-3-methyl-2-oxopent-3-en-1-yl]olean-12-en-3-yl beta-D-glucopyranosyl-(1->2)-[beta-D-xylopyranosyl-(1->2)-alpha-L-arabinopyranosyl-(1->3)]-beta-D-glucopyranosiduronic acid; Bos taurus [Myose 2012]
- (3beta,16alpha,21beta,22alpha)-16,23,28-trihydroxy-21-[(2Z)-2-methylbut-2-enoyl]-22-[[(2Z)-2-methylbut-2-enoyl]oxy]olean-12-en-3-yl beta-D-glucopyranosyl-(1->2)-[beta-D-xylopyranosyl-(1->2)-alpha-L-arabinopyranosyl-(1->3)]-beta-D-glucopyranosiduronic acid; Bos taurus [Myose 2012]
- (3beta,16alpha,21beta,22alpha)-16,23,28-trihydroxy-22-[(2-methylbutanoyl)oxy]-21-[(3Z)-3-methyl-2-oxopent-3-en-1-yl]olean-12-en-3-yl beta-D-glucopyranosyl-(1->2)-[beta-D-xylopyranosyl-(1->2)-alpha-L-arabinopyranosyl-(1->3)]-beta-D-glucopyranosiduronic aci; Bos taurus [Myose 2012]
- (3beta,16alpha,21beta,22alpha)-16,23,28-trihydroxy-22-[[(2Z)-2-methylbut-2-enoyl]oxy]-21-[(3Z)-3-methyl-2-oxopent-3-en-1-yl]olean-12-en-3-yl beta-D-glucopyranosyl-(1->2)-[beta-D-xylopyranosyl-(1->2)-alpha-L-arabinopyranosyl-(1->3)]-beta-D-glucopyranosidur; Bos taurus [Myose 2012]
- (3beta,16alpha,21beta,22alpha)-16,28-bis(acetyloxy)-22-hydroxy-21-[(2Z)-2-methylbut-2-enoyl]olean-12-en-3-yl beta-D-glucopyranosyl-(1->2)-[beta-D-xylopyranosyl-(1->2)-alpha-L-arabinopyranosyl-(1->3)]-beta-D-glucopyranosiduronic acid; Bos taurus [Myose 2012]
- (3beta,16alpha,21beta,22alpha)-16,28-bis(acetyloxy)-22-hydroxy-21-[(3Z)-3-methyl-2-oxopent-3-en-1-yl]-23-oxoolean-12-en-3-yl beta-D-glucopyranosyl-(1->2)-[beta-D-xylopyranosyl-(1->2)-alpha-L-arabinopyranosyl-(1->3)]-beta-D-glucopyranosiduronic acid; Bos taurus [Myose 2012]

Enzyme: EC 3.2.1.35: hyaluronoglucosaminidase.

References:
[Toida 1999] Toida, T.; Ogita, Y.; Suzuki, A.; Toyoda, H.; Imanari, T. Inhibition of hyaluronidase by fully O-sulfonated glycosaminoglycans (1999), Arch. Biochem. Biophys., 370, 176-182.
[Krishnapillai 1999] Krishnapillai, A.M.; Taylor, K.D.A.; Morris, A.E.J.; Quantick, P.C. Characterisation of Norway lobster (Nephrops norvegicus) hyaluronidase and comparison with sheep and bovine testicular hyaluronidase (1999), Food Chem., 65, 515-521.
[Maingonnat 1998] Maingonnat, C.; Victor, R.; Bertrand, P.; Courel, M.N.; Maunoury, R.; Delpech, B. Activation and inhibition of human cancer cell hyaluronidase by proteins (1998), Anal. Biochem., 268, 30-34.
[Schwartz 1996] Schwartz, D.M.; Shuster, S.; Jumper, M.D.; Chang, A.; Stern, R. Human vitreous hyaluronidase: isolation and characterization (1996), Curr. Eye Res., 15, 1156-1162.
[Thaler 1995] Thaler, C.D.; Cardullo, R.A. Biochemical characterization of a glycosylphosphatidyl-inositol-linked hyaluronidase on mouse sperm (1995), Biochemistry, 34, 7788-7795.
[Long-Rowe 1994] Long-Rowe, K.O.; Burnett, J.W. Characteristics of hyaluronidase and hemolytic activity in fishing tentacle nematocyst venom of Chrysaora quinquecirrha (1994), Toxicon, 32, 165-174.
[Takagaki 1994] Takagaki, K.; Nakamura, T.; Izumi, J.; Saitoh, H.; Endo, M. Characterization of hydrolysis and transglycosylation by testicular-hyaluronidase using ion-spray mass spectrometry (1994), Biochemistry, 33, 6503-6507.
[Afify 1993] Afify, A.M.; Stern, M.; Guntenhöner, M.; Stern, R. Purification and characterization of human serum hyaluronidase (1993), Arch. Biochem. Biophys., 305, 434-441.
[Poh 1992] Poh, C.H.; Yuen, R.; Chung, M.C.M.; Khoo, H.E. Purification and partial characterization of hyaluronidase from stonefish (Synanceja horrida) venom (1992), Comp. Biochem. Physiol. B, 101, 159-163.
[Sting 1990] Sting, R.; Schaufuss, P.; Blobel, H. Isolation and characterization of hyaluronidases from Streptococcus dysgalactiae, S. zooepidemicus and S. equi (1990), Zentralbl. Bakteriol., 272, 276-282.
[Ramanaiah 1990] Ramanaiah, M.; Parthasarathy, P.R.; Venkaiah, B. Isolation end characterization of hyaluronidase from scorpion (Heterometrus fulvipes) venom (1990), Biochem. Int., 20, 301-310.
[Weissmann 1955] Weissmann, B. The transglycosylative action of testicular hyaluronidase (1955), J. Biol. Chem., 216, 783-794.
[Meyer 1952] Meyer, K.; Rapport, M.M. Hyaluronidases (1952), Adv. Enzymol. Relat. Subj. Biochem., 13, 199-236.
[Ikegami-Kawai 2002] Ikegami-Kawai, M.; Takahashi, T. Microanalysis of hyaluronan oligosaccharides by polyacrylamide gel electrophoresis and its application to assay of hyaluronidase activity (2002), Anal. Biochem., 311, 157-165.
[Takahashi 2003] Takahashi, T.; Ikegami-Kawai, M.; Okuda, R.; Suzuki, K. A fluorometric Morgan-Elson method for hyaluronidase activity (2003), Anal. Biochem., 322, 257-263.
[Kudo 2001] Kudo, K.; Tu, A.T. Characterization of hyaluronidase isolated from Agkistrodon contortrix contortrix (Southern Copperhead) venom (2001), Arch. Biochem. Biophys., 386, 154-162.
[Comtesse 2001] Comtesse, N.; Maldener, E.; Meese, E. Identification of a nuclear variant of MGEA5, a cytoplasmic hyaluronidase and a beta-N-acetylglucosaminidase (2001), Biochem. Biophys. Res. Commun., 283, 634-640.
[Nakatani 2002] Nakatani, H. Monte Carlo simulation of hyaluronidase reaction involving hydrolysis, transglycosylation and condensation (2002), Biochem. J., 365, 701-705.
[Maksimenko 2003] Maksimenko, A.V.; Schechilina, Y.V.; Tischenko, E.G. Role of glycosaminoglycan microenvironment of hyaluronidase in regulation of its endoglycosidase activity (2003), Biochemistry (Moscow), 68, 1055-1062.
[Ling 2003] Ling, S.K.; Tanaka, T.; Kouno, I. Effects of iridoids on lipoxygenase and hyaluronidase activities and their activation by beta-glucosidase in the presence of amino acids (2003), Biol. Pharm. Bull., 26, 352-356.
[Maingonnat 2003] Maingonnat, C.; Courel, M.N.; Bertrand, P.; Vincent, J.C.; Sesboue, R.; Delpech, B. Hyaluronidase in sera of tumour-bearing nude mice (2003), Biomarkers, 8, 333-338.
[Maksimenko 2001] Maksimenko, A.V.; Petrova, M.L.; Tischenko, E.G.; Schechilina, Y.V. Chemical modification of hyaluronidase regulates its inhibition by heparin (2001), Eur. J. Pharm. Biopharm., 51, 33-38.
[Reitinger 2001] Reitinger, S.; Müllegger, J.; Lepperdinger, G. Xenopus kidney hyaluronidase-1 (XKH1), a novel type of membrane-bound hyaluronidase, solely degrades hyaluronan at neutral pH (2001), FEBS Lett., 505, 213-216.
[Rahmanian 2002] Rahmanian, M.; Heldin, P. Testicular hyaluronidase induces tubular structures of endothelial cells grown in three-dimensional collagen gel through a CD44-mediated mechanism (2002), Int. J. Cancer, 97, 601-607.
[Li 2002] Li, M.W; Yudin, A.I.; Robertson, K.R.; Cherr, G.N.; Overstreet, J.W. Importance of glycosylation and disulfide bonds in hyaluronidase activity of macaque sperm surface PH-20 (2002), J. Androl., 23, 211-219.
[Lokeshwar 2002] Lokeshwar, V.B.; Schroeder, G.L.; Carey, R.I.; Soloway, M.S.; Iida, N. Regulation of hyaluronidase activity by alternative mRNA splicing (2002), J. Biol. Chem., 277, 33654-33663.
[Okorukwu 2003] Okorukwu, O.; Vercruysse, K.P. Effects of ascorbic acid and analogs on the activity of testicular hyaluronidase and hyaluronan lyase on hyaluronan (2003), J. Enzyme Inhib. Med. Chem., 18, 377-382.
[Girish 2002] Girish, K.S.; Jagadeesha, D.K.; Rajeev, K.B.; Kemparaju, K. Snake venom hyaluronidase: an evidence for isoforms and extracellular matrix degradation (2002), Mol. Cell. Biochem., 240, 105-110.
[Girish 2005a] Girish, K.S.; Kemparaju, K. A low molecular weight isoform of hyaluronidase: purification from Indian cobra (Naja naja) venom and partial characterization (2005), Biochemistry (Moscow), 70, 708-712.
[Girish 2005b] Girish, K.S.; Kemparaju, K. Inhibition of Naja naja venom hyaluronidase by plant-derived bioactive components and polysaccharides (2005), Biochemistry (Moscow), 70, 948-952.
[Girish 2004] Girish, K.S.; Shashidharamurthy, R.; Nagaraju, S.; Gowda, T.V.; Kemparaju, K. Isolation and characterization of hyaluronidase a "spreading factor" from Indian cobra (Naja naja) venom (2004), Biochimie, 86, 193-202.
[Stern 2006] Stern, R.; Jedrzejas, M.J. Hyaluronidases: their genomics, structures, and mechanisms of action (2006), Chem. Rev., 106, 818-839.
[Ng 2005] Ng, H.C.; Ranganathan, S.; Chua, K.L.; Khoo, H.E. Cloning and molecular characterization of the first aquatic hyaluronidase, SFHYA1, from the venom of stonefish (Synanceja horrida) (2005), Gene, 346, 71-81.
[Vigdorovich 2005] Vigdorovich, V.; Strong, R.K.; Miller, A.D.; J. Virol. 79, 79-86 (2005) Expression and characterization of a soluble, active form of the jaagsiekte sheep retrovirus receptor, Hyal2
[Salmen 2005] Salmen, S.; Hoechstetter, J.; Kaesbauer, C.; Paper, D.H.; Bernhardt, G.; Buschauer, A. Sulphated oligosaccharides as inhibitors of hyaluronidases from bovine testis, bee venom and Streptococcus agalactiae (2005), Planta Med., 71, 727-732.
[Morey 2006] Morey, S.S.; Kiran, K.M.; Gadag, J.R. Purification and properties of hyaluronidase from Palamneus gravimanus (Indian black scorpion) venom (2006), Toxicon, 47, 188-195.
[Spickenreither 2006] Spickenreither, M.; Braun, S.; Bernhardt, G.; Dove, S.; Buschauer, A. Novel 6-O-acylated vitamin C derivatives as hyaluronidase inhibitors with selectivity for bacterial lyases (2006), Bioorg. Med. Chem. Lett., 16, 5313-5316.
[Lokeshwar 2006] Lokeshwar, V.B.; Estrella, V.; Lopez, L.; Kramer, M.; Gomez, P.; Soloway, M.S.; Lokeshwar, B.L. HYAL1-v1, an alternatively spliced variant of HYAL1 hyaluronidase: a negative regulator of bladder cancer (2006), Cancer Res., 66, 11219-11227.
[Kobayashi 2006] Kobayashi, S.; Ohmae, M.; Ochiai, H.; Fujikawa, S. A hyaluronidase supercatalyst for the enzymatic polymerization to synthesize glycosaminoglycans (2006), Chemistry, 12, 5962-5971.
[Hofinger 2007] Hofinger, E.S.; Spickenreither, M.; Oschmann, J.; Bernhardt, G.; Rudolph, R.; Buschauer, A. Recombinant human hyaluronidase Hyal-1: insect cells versus Escherichia coli as expression system and identification of low molecular weight inhibitors (2007), Glycobiology, 17, 444-453.
[Hemming 2008] Hemming, R.; Martin, D.C.; Slominski, E.; Nagy, J.I.; Halayko, A.J.; Pind, S.; Triggs-Raine, B. Mouse Hyal3 encodes a 45-56 kDa glycoprotein whose overexpression increases hyaluronidase 1 activity in cultured cells (2008), Glycobiology, 18, 280-289.
[Hosoe 2007] Hosoe, T.; Sakai, H.; Ichikawa, M.; Itabashi, T.; Ishizaki, T.; Kawai, K. Lepidepyrone, a new gamma-pyrone derivative, from Neolentinus lepideus, inhibits hyaluronidase (2007), J. Antibiot., 60, 388-390.
[Asteriou 2006] Asteriou, T.; Vincent, J.; Tranchepain, F.; Deschrevel, B. Inhibition of hyaluronan hydrolysis catalyzed by hyaluronidase at high substrate concentration and low ionic strength (2006), Matrix Biol., 25, 166-174.
[Deschrevel 2008a] Deschrevel, B.; Lenormand, H.; Tranchepain, F.; Levasseur, N.; Asteriou, T.; Vincent, J.C. Hyaluronidase activity is modulated by complexing with various polyelectrolytes including hyaluronan (2008), Matrix Biol., 27, 242-253.
[Cibulkova 2007] Cibulkova, E.; Manaskova, P.; Jonakova, V.; Ticha, M. Preliminary characterization of multiple hyaluronidase forms in boar reproductive tract (2007), Theriogenology, 68, 1047-1054.
[da Silveira 2007] da Silveira, R.B.; Chaim, O.M.; Mangili, O.C.; Gremski, W.; Dietrich, C.P.; Nader, H.B.; Veiga, S.S. Hyaluronidases in Loxosceles intermedia (Brown spider) venom are endo-beta-N-acetyl-D-hexosaminidases hydrolases (2007), Toxicon, 49, 758-768.
[Nagaraju 2007] Nagaraju, S.; Devaraja, S.; Kemparaju, K. Purification and properties of hyaluronidase from Hippasa partita (funnel web spider) venom gland extract (2007), Toxicon, 50, 383-393.
[Monzon 2008] Monzon, M.E.; Manzanares, D.; Schmid, N.; Casalino-Matsuda, S.M.; Forteza, R.M. Hyaluronidase expression and activity is regulated by pro-inflammatory cytokines in human airway epithelial cells (2008), Am. J. Respir. Cell Mol. Biol., 39, 289-295.
[Kaneiwa 2008] Kaneiwa, T.; Yamada, S.; Mizumoto, S.; Montano, A.M.; Mitani, S.; Sugahara, K. Identification of a novel chondroitin hydrolase in Caenorhabditis elegans (2008), J. Biol. Chem., 283, 14971-14979.
[Kaessler 2008] Kaessler, A.; Nourrisson, M.R.; Duflos, M.; Jose, J. Indole carboxamides inhibit bovine testes hyaluronidase at pH 7.0 and indole acetamides activate the enzyme at pH 3.5 by different mechanisms (2008), J. Enzyme Inhib. Med. Chem., 23, 719-727.
[Deschrevel 2008b] Deschrevel, B.; Tranchepain, F.; Vincent, J.C. Chain-length dependence of the kinetics of the hyaluronan hydrolysis catalyzed by bovine testicular hyaluronidase (2008), Matrix Biol., 27, 475-486.
[Barla 2009] Barla, F.; Higashijima, H.; Funai, S.; Sugimoto, K.; Harada, N.; Yamaji, R.; Fujita, T.; Nakano, Y.; Inui, H. Inhibitive effects of alkyl gallates on hyaluronidase and collagenase (2009), Biosci. Biotechnol. Biochem., 73, 2335-2337.
[Iwanaga 2010] Iwanaga, A.; Kusano, G.; Warashina, T.; Miyase, T. Hyaluronidase inhibitors from "Cimicifugae Rhizoma" (a mixture of the rhizomes of Cimicifuga dahurica and C. heracleifolia) (2010), J. Nat. Prod., 73, 573-578.
[Lenormand 2009] Lenormand, H.; Tranchepain, F.; Deschrevel, B.; Vincent, J.C. The hyaluronan-protein complexes at low ionic strength: how the hyaluronidase activity is controlled by the bovine serum albumin (2009), Matrix Biol., 28, 365-372.
[Srivastav 2010] Srivastav, A.; Chandra, A.; Singh, M.; Jamal, F.; Rastogi, P.; Rajendran, S.M.; Bansode, F.W.; Lakshmi, V. Inhibition of hyaluronidase activity of human and rat spermatozoa in vitro and antispermatogenic activity in rats in vivo by Terminalia chebula, a flavonoid rich plant (2010), Reprod. Toxicol., 29, 214-224.
[Kaessler 2011] Kaessler, A.; Olgen, S.; Jose, J. Autodisplay of catalytically active human hyaluronidase hPH-20 and testing of enzyme inhibitors (2011), Eur. J. Pharm. Sci., 42, 138-147.
[Kakizaki 2010] Kakizaki, I.; Ibori, N.; Kojima, K.; Yamaguchi, M.; Endo, M. Mechanism for the hydrolysis of hyaluronan oligosaccharides by bovine testicular hyaluronidase (2010), FEBS J., 277, 1776-1786.
[Bakke 2011] Bakke, M.; Kamei, J.; Obata, A. Identification, characterization, and molecular cloning of a novel hyaluronidase, a member of glycosyl hydrolase family 16, from Penicillium spp. (2011), FEBS Lett., 585, 115-120.
[Lenormand 2010] Lenormand, H.; Deschrevel, B.; Vincent, J. pH effects on the hyaluronan hydrolysis catalysed by hyaluronidase in the presence of proteins: Part I. Dual aspect of the pH-dependence (2010), Matrix Biol., 29, 330-337.
[Jung 2010] Jung, Y.; Jung, M.Y.; Park, J.H.; Jung, G.C.; Hong, Y.S.; Yeom, C.H.; Lee, S. Production of human hyaluronidase in a plant-derived protein expression system: plant-based transient production of active human hyaluronidase (2010), Protein Expr. Purif., 74, 181-188.
[Madokoro 2011] Madokoro, M.; Ueda, A.; Kiriake, A.; Shiomi, K. Properties and cDNA cloning of a hyaluronidase from the stonefish Synanceia verrucosa venom (2011), Toxicon, 58, 285-292.
[Olgen 2010] Olgen, S.; Kaessler, A.; Kilic-Kurt, Z.; Jose, J. Investigation of aminomethyl indole derivatives as hyaluronidase inhibitors (2010), Z. Naturforsch. C, 65, 445-450.
[Bordon 2012] Bordon, K.C.; Perino, M.G.; Giglio, J.R.; Arantes, E.C. Isolation, enzymatic characterization and antiedematogenic activity of the first reported rattlesnake hyaluronidase from Crotalus durissus terrificus venom (2012), Biochimie, 94, 2740-2748.
[Myose 2012] Myose, M.; Warashina, T.; Miyase, T. Triterpene saponins with hyaluronidase inhibitory activity from the seeds of Camellia sinensis (2012), Chem. Pharm. Bull., 60, 612-623.
[Sunitha 2013] Sunitha, K.; Suresh, P.; Santhosh, M.S.; Hemshekhar, M.; Thushara, R.M.; Marathe, G.K.; Thirunavukkarasu, C.; Kemparaju, K.; Kumar, M.S.; Girish, K.S. Inhibition of hyaluronidase by N-acetyl cysteine and glutathione: role of thiol group in hyaluronan protection (2013), Int. J. Biol. Macromol., 55, 39-46.
[Li 2014] Li, R.; Yu, Q.; Han, L.; Rong, L.; Yang, M.; An, M. Isolation and enzymatic characterization of the first reported hyaluronidase from Yak (Bos grunniens) testis (2014), Korean J. Chem. Engin., 31, 2027-2034.
[Tarannum 2012] Tarannum, S.; Mohamed, R.; Vishwanath, B. Inhibition of testicular and Vipera russelli snake venom hyaluronidase activity by Butea monosperma (Lam) Kuntze stem bark (2012), Nat. Prod. Res., 26, 1708-1711.
[Ferrer 2013] Ferrer, V.P.; de Mari, T.L.; Gremski, L.H.; Trevisan Silva, D.; da Silveira, R.B.; Gremski, W.; Chaim, O.M.; Senff-Ribeiro, A.; Nader, H.B.; Veiga, S.S. A novel hyaluronidase from brown spider (Loxosceles intermedia) venom (Dietrich's Hyaluronidase): from cloning to functional characterization (2013), PLoS Negl. Trop. Dis., 7, e2206.
[Horta 2014] Horta, C.C.; Magalhaes, B.d.e..F.; Oliveira-Mendes, B.B.; do Carmo, A.O.; Duarte, C.G.; Felicori, L.F.; Machado-de-Avila, R.A.; Chavez-Olortegui, C.; Kalapothakis, E. Molecular, immunological, and biological characterization of Tityus serrulatus venom hyaluronidase: new insights into its role in envenomation (2014), PLoS Negl. Trop. Dis., 8, e2693.
[Jin 2014] Jin, P.; Kang, Z.; Zhang, N.; Du, G.; Chen, J. High-yield novel leech hyaluronidase to expedite the preparation of specific hyaluronan oligomers (2014), Sci. Rep., 4, 4471.
[Vivas-Ruiz 2019] Vivas-Ruiz, D.E.; Gonzalez-Kozlova, E.E.; Delgadillo, J.; Palermo, P.M.; Sandoval, G.A.; Lazo, F.; Rodriguez, E.; Chavez-Olortegui, C.; Yarleque, A.; Sanchez, E.F. Biochemical and molecular characterization of the hyaluronidase from Bothrops atrox Peruvian snake venom (2019), Biochimie, 162, 33-45 .
[Fayad 2019] Fayad, S.; Ayela, B.; Chat, C.; Morin, P.; Lopin-Bon, C.; Nehme, R. Effect of modified di- and trisaccharides on hyaluronidase activity assessed by capillary electrophoresis-based enzymatic assay (2019), Carbohydr. Res., 475, 56-64 .
[Bhavya 2016] Bhavya, J.; Vineetha, M.; Sundaram, P.; Veena, S.; Dhananjaya, B.; More, S. Low-molecular weight hyaluronidase from the venom of Bungarus caeruleus (Indian common krait) snake isolation and partial characterization (2016), J. Liq. Chromatogr. Relat. Technol., 39, 203-208 .
[Park 2018] Park, C.; Kim, Y.H.; Lee, S.R.; Park, S.; Jung, Y.; Lee, Y.; Kim, J.S.; Eom, T.; Kim, J.S.; Lee, D.M.; Song, B.S.; Sim, B.W.; Kim, S.U.; Chang, K.T.; Kim, E. Characterization of recombinant bovine sperm hyaluronidase and identification of an important Asn-X-Ser/Thr motif for its activity (2018), J. Microbiol. Biotechnol., 28, 1547-1553 .